Organism: Homo sapiens
Source: Lambert2018, tfcat annot

Members (2):
- PHTF1, VPS72

Category: Other;Probably Not a TF - No evidence that it is a TF